Organism: Mus musculus
Source: PhosphoSitePlus regulatory sites

Modified sites with a known effect (1):
- K1050 ubiquitylation: YQARLLQkLREEVPL | function: enzymatic activity, inhibited; protein conformation | process: transcription, inhibited | note: negatively regulates NF-kB activation induced by bacterial LPS-mediated TLR4 stimulation | PMID 26578682

Protein: Rnf31 (ring finger protein 31)
Protein type: EC 6.3.2.-; EC 6.3.2.19; Ligase; UBIQUITIN LIGASE; Ubiquitin conjugating system; Ubiquitin ligase
UniProt: Q924T7
